Causal activity model. Organism: Saccharomyces cerevisiae S288C.

1. mitochondrial transcription factor activity, enabled by HCM1 [mutant phenotype: PMID 33339134]
   happens during: G2 phase [PMID 33339134]
   occurs in: mitochondrion [PMID 33339134]
   part of: regulation of mitochondrial transcription [PMID 33339134]

2. mitochondrial transcription factor activity, enabled by HCM1 [mutant phenotype: PMID 33339134]
   happens during: M phase [PMID 33339134]
   occurs in: mitochondrion [PMID 33339134]
   part of: regulation of mitochondrial transcription [PMID 33339134]

Gene products: HCM1

Model: enabled by HCM1 Scer